MurC synthetase (UDP-N-acetylmuramate--L-alanine ligase, murC, UniProt P17952)

Organism: Escherichia coli K-12
EC: 6.3.2.8

Reactions catalysed:
UDP-N-acetylmuraminate + Adenosine triphosphate + L-Alanine => UDP-N-acetylmuramoyl-L-alanine + Adenosine diphosphate + Phosphate

Function:
Involved in ATP binding. Cell wall formation.